Biological mechanism of lncRNA C1RL-AS1 in GC
Silencing of LncRNA C1RL-AS1 Suppresses the Malignant Phenotype in Gastric Cancer Cells via the AKT/β-Catenin/c-Myc Pathway. Wu Zhen-Hua, et al. Front Oncol. 2020;10:1508. PMC7492601, Figure 7

Diagram of the biological mechanism of lncRNA C1RL-AS1 in GC.

Text mining of the figure suggests these Homo sapiens genes: C1RL-AS1, GSK3B, CTNNB1
